MNXR122088: mannan-binding lectin-associated serine protease-2

Reaction: complement component protein C2 (MNXM10848) + H2O (WATER) = complement component protein C2a (MNXM10853) + complement component protein C2b (MNXM10854)
Not balanced or not checked.
Compounds:
- complement component protein C2 (MNXM10848; metacycM:C2-Proteins)
- H2O (WATER; mnx:WATER), H2O, charge 0, SMILES [H]O[H]
- complement component protein C2a (MNXM10853; metacycM:C2a-Proteins)
- complement component protein C2b (MNXM10854; metacycM:C2b-Proteins)
EC numbers: 3.4.21.104 (mannan-binding lectin-associated serine protease-2); 3.4.21.42 (complement subcomponent C1s)

The same reaction in each source database:
- MetaCyc RXN-7940: complement component protein C2 + H2O => complement component protein C2a + complement component protein C2b
- ModelSEED rxn42422: H2O + C2-Proteins = C2a-Proteins + C2b-Proteins
